IFNA2
Organism: Homo sapiens
Identifier: P01563
Protein name: Interferon alpha-2

Regulation collected from pathway and interaction resources:
1. Signalling regulators without a cited paper, each activates IFNA2: IRF7 [Wang]
2. Signalling regulators without a cited paper, each acts on IFNA2: RPS6KA5 [PhosphoPoint]
3. IRF3 (Interferon regulatory factor 3) induces transcription of IFNA2 [CytReg; PMID 10692430, 10938111, 11473119, 12821121, 19349300, 24185615]
4. IRF7 (Interferon regulatory factor 7) induces transcription of IFNA2 [CytReg, KEGG, TRRUST, DoRothEA confidence A; PMID 10692430, 10938111, 11473119, 17236232, 19349300]
5. IRF5 (Interferon regulatory factor 5) induces transcription of IFNA2 [CytReg; PMID 11303025, 12138184]
6. ELF4 (ETS-related transcription factor Elf-4) induces transcription of IFNA2 [CytReg; PMID 24185615]
7. IRF1 (Interferon regulatory factor 1) induces transcription of IFNA2 [CytReg; PMID 11473119]

Intercellular roles and location: extracellular, ligand, secreted